Organisms with evidence: Pseudomonas putida, Antirrhinum majus, Arabidopsis thaliana, Homo sapiens, Saccharomyces cerevisiae, Streptomyces anulatus, Cupriavidus metallidurans CH34, Mus musculus, Rattus norvegicus, Pseudomonas fluorescens, Burkholderia cepacia, Acinetobacter, Escherichia coli str. K-12 substr. MG1655, Comamonas testosteroni CNB-1, Pseudomonas putida F1, Bordetella sp. 10d, Pseudomonas sp. CF600, Clostridium acetobutylicum ATCC 824, Salmonella enterica subsp. enterica serovar Typhimurium str. LT2, Chlamydomonas reinhardtii, Bilophila wadsworthia, Pseudomonas sp. Y2, Pseudomonas knackmussii, Pseudomonas reinekei, Cupriavidus pinatubonensis JMP134, Pseudomonas sp. CBS3, Marinomonas mediterranea MMB-1, Hormoscilla spongeliae SP12, Acinetobacter baylyi ADP1, Gluconobacter oxydans, Methanococcus maripaludis, Amycolatopsis methanolica, Corynebacterium glutamicum R, Bacillus subtilis, Bacillus anthracis, Neurospora crassa, Hydrogenophaga intermedia
Source: MetaCyc
The source copy stores no step order; order and directions below are inferred from shared metabolites.

Reaction steps:
1. (R)-mandelate => (S)-mandelate (EC 5.1.2.2)
   enzyme: mandelate racemase [Pseudomonas putida], encoded by mdlA (P11444); inhibited by alpha-phenylglycidate (allosteric)
2. (S)-mandelate + an oxidized unknown electron carrier => phenylglyoxylate + a reduced unknown electron carrier (EC 1.1.99.31)
   enzyme: (S)-2-hydroxy-2-phenylacetate:acceptor 2-oxidoreductase [Pseudomonas putida], encoded by mdlB (P20932); cofactors: FMN; located in membrane
3. phenylglyoxylate + H+ => benzaldehyde + CO2 (EC 4.1.1.7)
   enzyme: benzoylformate carboxy-lyase [Pseudomonas putida], encoded by mdlC (P20906)
4. benzaldehyde + H2O + NAD+ <=> benzoate + NADH + 2 H+ (EC 1.2.1.28)
   enzyme: benzaldehyde dehydrogenase, gene not recorded; inhibited by Cu2+
   enzyme: benzaldehyde dehydrogenase [Pseudomonas putida], encoded by ntnC (O52642), xylC (P43503)
   enzyme: benzaldehyde dehydrogenase, gene not recorded; inhibited by benzaldehyde
   enzyme: 4-hydroxybenzaldehyde dehydrogenase [Antirrhinum majus], encoded by BALDH
   enzyme: 4-hydroxybenzaldehyde dehydrogenase [Arabidopsis thaliana], encoded by AAO4
5. benzaldehyde + H2O + NADP+ => benzoate + NADPH + 2 H+ (EC 1.2.1.7)
   enzyme: NADP+-benzaldehyde dehydrogenase [Pseudomonas putida], encoded by mdlD (Q84DC3)
   follows step 3
6. benzoate + NADH + H+ + oxygen => 3,5-cyclohexadiene-1,2-diol-1-carboxylate + NAD+ (EC 1.14.12.10)
   enzyme: benzoate 1,2-dioxygenase [Pseudomonas putida], encoded by xylY (P23100) + xylX (P23099) + xylZ (P23101)
   enzyme: benzoate,NADH:oxygen oxidoreductase (1,2-hydroxylating), gene not recorded (protein benzoate 1,2-dioxygenase hydroxylase β subunit + benzoate 1,2-dioxygenase hydroxylase α subunit + benzoate 1,2-dioxygenase electron transfer subunit); cofactors: a [2Fe-2S] iron-sulfur cluster, FAD
   enzyme: benzoate,NADH:oxygen oxidoreductase (1,2-hydroxylating), encoded by benC, benA, benB
   follows step 4
7. 3,5-cyclohexadiene-1,2-diol-1-carboxylate + NAD+ => catechol + CO2 + NADH (EC 1.3.1.25)
   enzyme: 1,6-dihydroxycyclohexa-2,4-diene-1-carboxylate dehydrogenase [Pseudomonas putida], encoded by xylL (P23102)
   enzyme: 1,2-dihyroxy-3,5-cyclohexadiene-1-carboxylate dehydrogenase [Pseudomonas putida], encoded by xylL (P23102)
   enzyme: (1R,6S)-1,6-dihydroxycyclohexa-2,4-diene-1-carboxylate:NAD+ oxidoreductase (decarboxylating), encoded by benD (Q0KAB0)
8. L-tryptophan + oxygen => N-Formyl-L-kynurenine (EC 1.13.11.11, 1.13.11.52)
   enzyme: L-tryptophan 2,3-dioxygenase [Homo sapiens], encoded by IDO1 (P14902); cofactors: heme b
   enzyme: tryptophan 2,3-dioxygenase [Homo sapiens], encoded by TDO2 (P48775); cofactors: heme b
   enzyme: tryptophan 2,3-dioxygenase [Saccharomyces cerevisiae], encoded by BNA2 (YJR078W)
   enzyme: tryptophan 2,3-dioxygenase [Streptomyces anulatus], encoded by acmG (D6R243)
   enzyme: tryptophan 2,3-dioxygenase [Cupriavidus metallidurans], encoded by kynA; located in cytosol
9. N-Formyl-L-kynurenine + H2O => L-kynurenine + formate + H+ (EC 3.5.1.9)
   enzyme: kynurenine formamidase, gene not recorded (protein kynurenine formamidase I); inhibited by dithionite, sulfite, Ag+, arsenate, fluoride, Zn2+, Cu2+, Hg2+
   enzyme: kynurenine formamidase [Mus musculus], encoded by Afmid (Q8K4H1)
   enzyme: kynurenine formamidase, gene not recorded (protein kynurenine formamidase II); inhibited by sulfite, Cu2+, Zn2+, Hg2+, Ag+, fluoride, dithionite, arsenate
   enzyme: kynurenine formamidase [Streptomyces anulatus], encoded by acmF (D6R242)
   enzyme: arylformamidase [Saccharomyces cerevisiae], encoded by BNA3 (YJL060W)
   enzyme: kynurenine formamidase, gene not recorded; inhibited by EDTA
   enzyme: arylformamidase [Cupriavidus metallidurans], encoded by kynB; located in cytosol
10. L-kynurenine + H2O => anthranilate + L-alanine + H+ (EC 3.7.1.3)
   enzyme: kynurenine hydrolase [Rattus norvegicus], encoded by Kynu (P70712); cofactors: pyridoxal 5'-phosphate
   enzyme: kynureninase [Pseudomonas fluorescens], encoded by kyn (P83788); cofactors: pyridoxal 5'-phosphate
   enzyme: kynureninase [Homo sapiens], encoded by KYNU (Q16719)
11. anthranilate + oxygen + NAD(P)H + 3 H+ => catechol + CO2 + ammonium + NAD(P)+ (EC 1.14.12.1)
   enzyme: anthranilate dioxygenase [Burkholderia cepacia], encoded by andAa (Q84BZ0) + andAb (Q84BZ1) + andAd (Q84BZ2) + andAc (Q84BZ3); cofactors: a Rieske [2Fe-2S] iron-sulfur cluster
   enzyme: anthranilate dioxygenase [Acinetobacter], encoded by antB (ACIAD2670) + antA (ACIAD2669) + antC (ACIAD2671); cofactors: FAD, Fe2+, an iron-sulfur cluster
   enzyme: anthranilate dioxygenase, gene not recorded
12. catechol + oxygen => (2Z,4E)-2-hydroxy-6-oxohexa-2,4-dienoate + H+ (EC 1.13.11.2)
   enzyme: catechol dioxygenase, gene not recorded
   enzyme: catechol 2,3-dioxygenase, gene not recorded
   enzyme: catechol 2,3-dioxygenase [Pseudomonas putida], encoded by xylE (P06622); cofactors: Fe2+
   follows step 7
13. (2Z,4E)-2-hydroxy-6-oxohexa-2,4-dienoate + H2O => (2Z)-2-hydroxypenta-2,4-dienoate + formate + H+ (EC 3.7.1.9)
   enzyme: 2-hydroxymuconic semialdehyde hydrolase [Pseudomonas putida], encoded by xylF (P23106)
14. (2Z)-2-hydroxypenta-2,4-dienoate + H2O => (S)-4-hydroxy-2-oxopentanoate (EC 4.2.1.80)
   enzyme: 2-oxopent-4-enoate hydratase, gene not recorded
   enzyme: 2-oxopent-4-enoate hydratase [Pseudomonas putida], encoded by xylJ (P23107), cmtF, todG
   enzyme: 2-oxopent-4-enoate hydratase [Escherichia coli], encoded by mhpD (b0350); cofactors: Mn2+; inhibited by oxalate; located in cytosol
   enzyme: 2-oxopent-4-enoate hydratase [Comamonas testosteroni], encoded by cnbE (Q38M38)
   enzyme: 2-oxopent-4-enoate hydratase, gene not recorded; cofactors: Mg2+; inhibited by Hg2+
   enzyme: 2-oxopent-4-enoate hydratase [Bordetella sp. 10d], encoded by ahdF
15. (S)-4-hydroxy-2-oxopentanoate <=> acetaldehyde + pyruvate (EC 4.1.3.39)
   enzyme: 4-hydroxy-2-oxovalerate aldolase, gene not recorded
   enzyme: 4-hydroxy-2-oxovalerate aldolase [Pseudomonas putida], encoded by todH (Pput_2873), xylK (P51019), cmtG
   enzyme: 4-hydroxy-2-oxovalerate aldolase [Pseudomonas sp. CF600], encoded by dmpG (P51016); activated by Mn2+ (allosteric); inhibited by Zn2+ (allosteric), NADH
   enzyme: 4-hydroxy-2-oxovalerate aldolase [Escherichia coli], encoded by mhpE (b0352); located in cytosol
16. acetaldehyde + coenzyme A + NAD+ <=> acetyl-CoA + NADH + H+ (EC 1.2.1.10)
   enzyme: acylating aldehyde dehydrogenase [Pseudomonas putida], encoded by todI (Q51949)
   enzyme: acetaldehyde dehydrogenase [Clostridium acetobutylicum], encoded by adhE (CA_P0162)
   enzyme: acetaldehyde dehydrogenase [Escherichia coli], encoded by adhE (b1241); cofactors: Fe2+; activated by a thiol, 3-pyridinecarboxaldehyde adenine dinucleotide, NAD+; inhibited by AMP (competitive), guaiacol, ADP-D-ribose, benzaldehyde (competitive), AMP; located in cytosol
   enzyme: acetaldehyde dehydrogenase (acetylating) [Salmonella enterica], encoded by eutE (STM2463)
   enzyme: acetaldehyde dehydrogenase (acetylating) [Escherichia coli], encoded by mhpF (b0351); inhibited by acetaldehyde (competitive); located in cytosol
   enzyme: acetaldehyde dehydrogenase [Chlamydomonas reinhardtii], encoded by ADH1 (A8JI07); located in chloroplast
   enzyme: acetaldehyde dehydrogenase [Escherichia coli], encoded by eutE (b2455); located in cytosol
   enzyme: acetaldehyde dehydrogenase, gene not recorded
   enzyme: aldehyde dehydrogenase, gene not recorded
   enzyme: acetaldehyde dehydrogenase (acylating) [Pseudomonas sp. CF600], encoded by dmpF (Q52060)
   enzyme: acetaldehyde dehydrogenase (acetylating) [Bilophila wadsworthia], encoded by adhE (HMPREF0179_00640)
   enzyme: acetaldehyde dehydrogenase [Pseudomonas putida], encoded by cmtH
17. succinyl-CoA + acetyl-CoA <=> 3-oxoadipyl-CoA + coenzyme A (EC 2.3.1.174)
   enzyme: β-ketoadipyl CoA thiolase, gene not recorded (protein β-ketoadipyl CoA thiolase subunit); inhibited by Cu2+, 5-chloro-4-oxopentanoate (uncompetitive), 2-chloro-3-oxoadipate (uncompetitive), 2-hydroxy-3-oxoadipate (uncompetitive), Zn2+, hydrogen cyanide
   enzyme: 3-oxoadipyl-CoA thiolase [Pseudomonas sp. Y2], encoded by paaJ (Q845J8)
   enzyme: β-ketoadipyl-CoA thiolase [Escherichia coli], encoded by paaJ (b1397); located in cytosol
   enzyme: succinyl-CoA:acetyl-CoA C-succinyltransferase [Pseudomonas putida], encoded by pcaF (Q51956)
   enzyme: beta-ketoadipyl-CoA thiolase [Pseudomonas knackmussii], encoded by pcaF
18. catechol + oxygen => 2 H+ + cis,cis-muconate (EC 1.13.11.1)
   enzyme: catechol 1,2-dioxygenase [Pseudomonas putida], encoded by catA (Q9AEQ0)
   enzyme: catechol-1,2-dioxygenase [Pseudomonas reinekei], encoded by catA (A0F0B5)
   enzyme: catechol 1,2-dioxygenase [Pseudomonas reinekei], encoded by salD (Q0VH42)
   follows step 7, 11
19. H+ + cis,cis-muconate => (+)-muconolactone (EC 5.5.1.1)
   enzyme: (+)-muconolactone cycloisomerase [Pseudomonas reinekei], encoded by salC (Q4KPK2)
   enzyme: 2,5-dihydro-5-oxofuran-2-acetate lyase (decyclizing), gene not recorded (protein chloromuconate cycloisomerase subunit)
   enzyme: muconate cycloisomerase [Pseudomonas reinekei], encoded by catB (A0F0B3), salC (Q4KPK2)
   enzyme: muconate cycloisomerase [Pseudomonas putida], encoded by catB (P08310); cofactors: Mn2+
20. (+)-muconolactone => (4,5-dihydro-5-oxofuran-2-yl)-acetate (EC 5.3.3.4)
   enzyme: muconolactone isomerase [Ralstonia eutropha], encoded by catC (Reut_A1690)
   enzyme: muconolactone isomerase [Pseudomonas putida], encoded by catC (P00948)
   enzyme: muconolactone isomerase [Pseudomonas reinekei], encoded by catC (A0F0B4)
21. (R)-4-hydroxymandelate => (S)-4-hydroxymandelate (EC 5.1.2.2)
   enzyme: (S)-4-hydroxymandelate racemase [Pseudomonas putida], encoded by mdlA (P11444)
   enzyme: mandelate racemase, gene not recorded; activated by Ni2+, Mn2+, Co2+, Mg2+; inhibited by diphosphate, EDTA, fluoride, phosphate
   enzyme: hydroxymandelate racemase [Pseudomonas fluorescens], encoded by mdlA
22. (S)-4-hydroxymandelate + an electron-transfer quinone => 2-(4-hydroxyphenyl)-2-oxoacetate + an electron-transfer quinol (EC 1.1.5.-)
   enzyme: (S)-2-hydroxy-2-(4-hydroxyphenyl)acetate:acceptor 2-oxidoreductase [Pseudomonas putida], encoded by mdlB (P20932); cofactors: FMN; located in membrane
   enzyme: (S)-mandelate dehydrogenase, gene not recorded
   enzyme: (S)-mandelate dehydrogenase [Pseudomonas fluorescens], encoded by mdlB
23. H+ + 2-(4-hydroxyphenyl)-2-oxoacetate => 4-hydroxybenzaldehyde + CO2 (EC 4.1.1.7)
   enzyme: p-hydroxybenzoylformate carboxy-lyase [Pseudomonas putida], encoded by mdlC (P20906)
   enzyme: benzoylformate decarboxylase, gene not recorded
24. 4-hydroxybenzaldehyde + NAD+ + H2O => 4-hydroxybenzoate + NADH + 2 H+ (EC 1.2.1.64)
   enzyme: 4-hydroxybenzoate dehydrogenase, gene not recorded
   enzyme: 4-hydroxybenzaldehyde dehydrogenase [Saccharomyces cerevisiae], encoded by HFD1 (YMR110C); located in mitochondrial outer membrane, endosome membrane, endosome, mitochondrion
   enzyme: NAD+-4-hydroxybenzaldehyde dehydrogenase, gene not recorded
   enzyme: 4-hydroxybenzaldehyde dehydrogenase, gene not recorded
25. 4-hydroxybenzaldehyde + NADP+ + H2O => 4-hydroxybenzoate + NADPH + 2 H+ (EC 1.2.1.96)
   enzyme: NADP+-4-hydroxybenzaldehyde dehydrogenase [Pseudomonas putida], encoded by mdlD (Q84DC3)
   enzyme: 4-hydroxybenzaldehyde dehydrogenase [Pseudomonas putida], encoded by pchA (Q59702)
   follows step 23
26. 4-hydroxybenzoate + oxygen + NADPH + H+ => protocatechuate + H2O + NADP+ (EC 1.14.13.2)
   enzyme: 4-hydroxybenzoate hydroxylase [Pseudomonas sp. CBS3], encoded by pobA (A5JTM8)
   enzyme: p-hydroxybenzoate hydroxylase [Pseudomonas putida], encoded by pobA (Q9R9T1); cofactors: FAD; inhibited by 4-fluorobenzoate (noncompetitive), 4-aminobenzoate (noncompetitive), protocatechuate (noncompetitive), salicylate (noncompetitive), iodoacetate, p-hydroxymercuribenzoate, 3-hydroxybenzoate (noncompetitive), benzoate (noncompetitive)
   enzyme: 4-hydroxybenzoate 3-monooxygenase [Marinomonas mediterranea MMB-1], encoded by pobA (F2JUE7)
   enzyme: 4-hydroxybenzoate 3-monooxygenase [Hormoscilla spongeliae SP12], encoded by bmp12 (A0A1S6M1N0)
   enzyme: p-hydroxybenzoate hydroxylase [Pseudomonas fluorescens], encoded by pobA (P00438); cofactors: FAD; inhibited by 4-hydroxybenzaldehyde (competitive), 4-coumarate (competitive), chloride, iodide, 4-aminobenzoate (competitive)
   follows step 24
27. L-quinate + a quinone => 3-dehydroquinate + a quinol (EC 1.1.5.8)
   enzyme: quinate dehydrogenase [Acinetobacter sp. ADP1], encoded by quiA (ACIAD1716); cofactors: pyrroloquinoline quinone; located in membrane
   enzyme: quinate dehydrogenase, gene not recorded
28. 3-dehydroquinate <=> H2O + 3-dehydroshikimate (EC 4.2.1.10)
   enzyme: dehydroquinate dehydratase [Gluconobacter oxydans], encoded by GOX0437 (Q5FTS6)
   enzyme: 3-dehydroquinate dehydratase [Methanococcus maripaludis], encoded by aroD (MMP1394)
   enzyme: 3-dehydroquinate dehydratase [Saccharomyces cerevisiae], encoded by ARO1 (YDR127W); located in cytosol
   enzyme: dehydroquinate dehydratase [Acinetobacter sp. ADP1], encoded by quiB (ACIAD1713)
   enzyme: dehydroquinate dehydratase [Arabidopsis thaliana], encoded by AT3G06350 (At3g06350); located in chloroplast, chloroplast stroma
   enzyme: 3-dehydroquinate dehydratase [Amycolatopsis methanolica], encoded by aroQ (P46380)
   enzyme: 3-dehydroquinate dehydratase, gene not recorded (protein AroC)
   enzyme: 3-dehydroquinate dehydratase [Corynebacterium glutamicum], encoded by qsuC (cgR_0494)
   enzyme: 3-dehydroquinate dehydratase [Escherichia coli], encoded by aroD (b1693); inhibited by succinate (competitive), diethylpyrocarbonate, acetate (competitive), sodium tetrahydridoborate, chloride (competitive), 3-dehydroquinate; located in cytosol
   enzyme: 3-dehydroquinate dehydratase [Bacillus subtilis], encoded by aroC
29. shikimate + a quinone => 3-dehydroshikimate + a quinol (EC 1.1.5.8)
   enzyme: shikimate dehydrogenase [Acinetobacter sp. ADP1], encoded by quiA (ACIAD1716); cofactors: pyrroloquinoline quinone; located in membrane
   enzyme: shikimate dehydrogenase, gene not recorded (protein quinate-shikimate dehydrogenase)
   enzyme: shikimate dehydrogenase [Acinetobacter], encoded by quiA; located in membrane
30. 3-dehydroshikimate => protocatechuate + H2O (EC 4.2.1.118)
   enzyme: 3-dehydroshikimate dehydratase [Bacillus anthracis], encoded by asbF (BA_1986); cofactors: Mn2+; inhibited by Zn2+
   enzyme: dehydroshikimate dehydratase [Corynebacterium glutamicum], encoded by qsuB (A4QB63)
   enzyme: dehydroshikimate dehydratase [Acinetobacter sp. ADP1], encoded by quiC (ACIAD1714)
   enzyme: dehydroshikimate dehydratase, gene not recorded
   enzyme: 3-dehydroshikimate dehydratase [Neurospora crassa], encoded by qa-4 (NCU06024); cofactors: Mg2+
   follows step 28
31. oxygen + protocatechuate => 2 H+ + 3-carboxy-cis,cis-muconate (EC 1.13.11.3)
   enzyme: protocatechuate:oxygen 3,4-oxidoreductase [Pseudomonas putida], encoded by pcaH (P00437) + pcaG (P00436); cofactors: Fe3+; inhibited by chloride (competitive), acetate (competitive), fluoride (competitive), iodide (competitive)
   enzyme: protocatechuate 3,4-dioxygenase [Hydrogenophaga intermedia], encoded by pcaG2 (Q93PS1) + pcaH2 (Q93PS2)
   follows step 26
32. H+ + 3-carboxy-cis,cis-muconate => (2-carboxy-2,5-dihydro-5-oxofuran-2-yl)-acetate (EC 5.5.1.2)
   enzyme: 3-carboxymuconate cycloisomerase [Pseudomonas putida], encoded by pcaB (P32427); inhibited by potassium chloride (competitive), Co2+, Ni2+, Cu2+
   enzyme: 3-carboxymuconate cycloisomerase [Hydrogenophaga intermedia], encoded by pcaB2 (Q2HNY9)
33. H+ + (2-carboxy-2,5-dihydro-5-oxofuran-2-yl)-acetate => CO2 + (4,5-dihydro-5-oxofuran-2-yl)-acetate (EC 4.1.1.44)
   enzyme: 4-carboxymuconolactone decarboxylase [Pseudomonas putida], encoded by pcaC (P00881)
34. H2O + (4,5-dihydro-5-oxofuran-2-yl)-acetate => H+ + 3-oxoadipate (EC 3.1.1.24)
   enzyme: β-ketoadipate enol-lactone hydrolase [Pseudomonas putida], encoded by pcaD (Q88N36)
   follows step 20
35. succinyl-CoA + 3-oxoadipate <=> succinate + 3-oxoadipyl-CoA (EC 2.8.3.6)
   enzyme: β-ketoadipate:succinyl CoA transferase [Pseudomonas putida], encoded by pcaI (Q01103) + pcaJ (P0A102)

Genes (89): mdlA, mdlB, mdlC, ntnC, xylC, BALDH, AAO4, mdlD, xylY, xylX, xylZ, benC, benA, benB, xylL, benD, IDO1, TDO2, BNA2, acmG, kynA, Afmid, acmF, BNA3, kynB, Kynu, kyn, KYNU, andAa, andAb, andAd, andAc, antB, antA, antC, xylE, xylF, xylJ, mhpD, cnbE, cmtF, todG, ahdF, todH, dmpG, xylK, mhpE, cmtG, todI, adhE, eutE, mhpF, ADH1, dmpF, cmtH, paaJ, pcaF, catA, salD, salC, catB, catC, HFD1, pchA, pobA, bmp12, quiA, GOX0437, aroD, ARO1, quiB, AT3G06350, aroQ, qsuC, aroC, asbF, qsuB, quiC, qa-4, pcaH, pcaG, pcaG2, pcaH2, pcaB, pcaB2, pcaC, pcaD, pcaI, pcaJ

This is the pathway superpathway of aromatic compound degradation via 3-oxoadipate

Identifier: PWY-2504
Pathway class: Aromatic Compound Degradation
Sub-pathways: 4-hydroxymandelate degradation; catechol degradation to beta-ketoadipate; catechol degradation to 2-hydroxypentadienoate I; protocatechuate degradation II (ortho-cleavage pathway); mandelate degradation I; 3-oxoadipate degradation; benzoate degradation I (aerobic); 2-hydroxypenta-2,4-dienoate degradation; quinate degradation I; shikimate degradation I; L-tryptophan degradation I (via anthranilate)
Expected taxonomic range: Bacteria
Key reactions: catechol 1,2-dioxygenase; (S)-2-hydroxy-2-phenylacetate:acceptor 2-oxidoreductase; benzoate,NADH:oxygen oxidoreductase (1,2-hydroxylating); shikimate dehydrogenase; (S)-mandelate dehydrogenase
